SLFN11 (Homo sapiens): relations recorded in Comparative Toxicogenomics Database
Gene-to-gene relations here were derived automatically, often by joining two papers through a shared chemical. They need not mean that one gene acts on the other.

SLFN11 has its expression controlled by NOG [PMID 27188386].
SLFN11 has its state changed by OGA.
SLFN11 is affected by 2-palmitoylglycerol [PMID 37199045]; Copper [PMID 24690739]; Dasatinib [PMID 20579391]; N(alpha)-methyl-L-tryptophan [PMID 31054353]; Polystyrenes [PMID 25102311]; benzene [PMID 15929907]; benzo[a]pyrene [PMID 27901495]; benzo[a]pyrene diol epoxide I [PMID 20382639]; bis(2-chloroethyl) sulfide [PMID 25102026]; bisphenol A [PMID 31601247]; calcitriol [PMID 16002434]; cobalt dichloride [PMID 19320972]; cytarabine [PMID 21198554]; disulfiram [PMID 24690739]; diuron [PMID 35967413]; dorsomorphin [PMID 27188386]; doxorubicin [PMID 29803840]; entinostat [PMID 27188386]; enzyme inhibitor [PMID 23301498]; methylmercury chloride [PMID 28001369]; nickel atom [PMID 25583101]; potassium chromate [PMID 22714537]; ribonucleotide; temozolomide [PMID 31758290]; trichostatin A [PMID 24935251].
SLFN11 is affected by valproic acid [PMID 23179753, 24383497, 25979313, 26272509, 27188386, 28001369]; vorinostat [PMID 27188386].